# Pyruvate dehydrogenase protein X component, mitochondrial (gene PDHX, UniProt O00330, HMDBP00041, locus 11p13); also called Dihydrolipoamide dehydrogenase-binding protein of pyruvate dehydrogenase complex, E3-binding protein, E3BP, Lipoyl-containing pyruvate dehydrogenase complex component X, proX

Organism: Homo sapiens
Type: enzyme
Location: Mitochondrion matrix
General function: Involved in acyltransferase activity
Specific function: Required for anchoring dihydrolipoamide dehydrogenase (E3) to the dihydrolipoamide transacetylase (E2) core of the pyruvate dehydrogenase complexes of eukaryotes. This specific binding is essential for a functional PDH complex
Domains: Biotin_lipoyl (PF00364), 2-oxoacid_dh (PF00198), E3_binding (PF02817)

## Associated metabolites
(R)-Lipoic acid

## Gene Ontology
Function: binding; catalytic activity; transferase activity; transferase activity, transferring acyl groups; transferase activity, transferring acyl groups other than amino-acyl groups; acyltransferase activity; protein binding
Process: metabolic process

## References
PMID 15489334, PMID 19608861, PMID 9242632, PMID 9399911, PMID 9467010, PMID 9110174, PMID 16263718, PMID 16442803